SynGO synapse annotation of Cadm1
GO-CAM causal activity model. Organism: Mus musculus.
Rationale: The adhesive interactions of the synaptic adhesion molecule SynCAM 1 were mapped in this study. The homophilic binding of SynCAM 1 extracellular domains in trans is shown in Fig. 5, using a bead aggregation assay and a cell-cell contact analysis. Testing heterophilic interactions, the affinity chromatography results in Fig. 6A show that heterologously expressed SynCAM 1 retains not only SynCAM 1 but also SynCAM 2 from adult rat forebrain extracts. Beads coated with SynCAMs 2 and 3 each retain SynCAM 1 from forebrain extracts. Heterophilic interactions of SynCAM 1 and SynCAM 2 are further supported by the analysis of cell-cell contact assembly in Fig. 6B. All interactions are Ca2+ independent.. Experimental description: "Sequences encoding full-length SynCAM 2 (splice product 2) (Biederer, 2006), SynCAM 3 (splice product 2), and SynCAM 4 were amplified from a mousebrain cDNA library prepared at 9-11 weeks of age (Clontech #639400)."
Gene products: Cadm1

Annotated activities:
1. activity of Cadm1 [PMID 18003830]
   part of: synaptic membrane adhesion (occurs in forebrain) [PMID 18003830]